A KEGG ortholog group

[Functional classification]
  KEGG Orthology (KO) > Brite Hierarchies > Protein families: signaling and cellular processes > G protein-coupled receptors
  G protein-coupled receptors > Rhodopsin family > Peptide > Tachykinin

This ortholog is leucokinin receptor.
KEGG ortholog K14071
Symbol: LKR

[Genes in model organisms]
  Drosophila melanogaster (fruit fly): Lkr
  Caenorhabditis elegans (nematode): tkr-3

[Cross-references]
  GO: 0042071

[References]
  Al-Anzi B et al. The leucokinin pathway and its neurons regulate meal size in Drosophila. Curr Biol 20:969-78 (2010) doi:10.1016/j.cub.2010.04.039
